UDP-N-acetyl-alpha-D-glucosamine biosynthesis in Dictyostelium discoideum (Social amoeba)

Class: Nucleotide-sugar biosynthesis

Sub-pathway: N-acetyl-alpha-D-glucosamine 1-phosphate from alpha-D-glucosamine 6-phosphate (route I)
Step 1 of 2: Glucosamine 6-phosphate N-acetyltransferase 1, gene gna1, UniProt Q54WR8, EC 2.3.1.4
  D-glucosamine 6-phosphate + acetyl-CoA = N-acetyl-D-glucosamine 6-phosphate + CoA + H(+) [RHEA:10292]

Sub-pathway: UDP-N-acetyl-alpha-D-glucosamine from N-acetyl-alpha-D-glucosamine 1-phosphate
Step 1 of 1: Probable UDP-N-acetylglucosamine pyrophosphorylase, gene uap1, UniProt Q54GN5, EC 2.7.7.23
  N-acetyl-alpha-D-glucosamine 1-phosphate + UTP + H(+) = UDP-N-acetyl-alpha-D-glucosamine + diphosphate [RHEA:13509]
  Location: Cytoplasm

Sub-pathway: alpha-D-glucosamine 6-phosphate from D-fructose 6-phosphate
Step 1 of 1: Glucosamine-6-phosphate deaminase, gene gnpda1, UniProt Q54XK9, EC 3.5.99.6
  alpha-D-glucosamine 6-phosphate + H2O = beta-D-fructose 6-phosphate + NH4(+) [RHEA:12172]
  Location: Cytoplasm
  Function: Catalyzes the reversible conversion of alpha-D-glucosamine 6-phosphate (GlcN-6P) into beta-D-fructose 6-phosphate (Fru-6P) and ammonium ion, a regulatory reaction step in de novo uridine diphosphate-N-acetyl-alpha-D-glucosamine (UDP-GlcNAc) biosynthesis via hexosamine pathway.
  Evidence for the pathway: by similarity
